Cellular modulation by the mechanical cues from biomaterials for tissue engineering
Cellular modulation by the mechanical cues from biomaterials for tissue engineering. Qiang Wei, et al. Biomater Transl. 2021;2(4):323-342. PMC9255801, F6

YAP/TAZ mediated pathway through mechano-transduction. A cell probes its ECM mechanical environment via membrane receptors (e.g. integrins) to transmit force which regulates the stability of focal adhesion complexes containing focal adhesion kinase (FAK). FAK phosphorylates and activates mechanoresponsive signalling elements, such as mitogen-activated protein kinase (MAPK) and transforming protein Ras homolog gene family member A (RHOA). Simultaneously, the intracellular force regulates the nuclear translocation of transcription regulator such as yes-associated protein (YAP)/transcriptional co-activator with PDZ-binding motif (TAZ).
